# Formylisoglutamine
KEGG compound C16674
Also called: DL-Formylisoglutamine

Properties
Formula: C6H10N2O4
Exact mass: 174.0641
Mol weight: 174.15

Reactions
4-Imidazolone-5-propanoate + H2O <=> Formylisoglutamine (R04282)
Formylisoglutamine + H2O <=> Isoglutamine (R04879)

Pathways
Histidine metabolism (map00340)

Cross-references
PubChem: 51090997
ChEBI: 80654
J-GLOBAL: J2.804.254J
